Pathway: chlorophyll biosynthesis (light-independent)
Organism: Prochlorococcus marinus (strain MIT 9303)

Class: Porphyrin-containing compound metabolism

Member: Magnesium-protoporphyrin IX monomethyl ester [oxidative] cyclase, gene acsF (P9303_29201), UniProt A2CDU0, EC 1.14.13.81
  Mg-protoporphyrin IX 13-monomethyl ester + 3 NADPH + 3 O2 + 2 H(+) = 3,8-divinyl protochlorophyllide a + 3 NADP(+) + 5 H2O [RHEA:33235]
  Cofactors: Fe cation
  Function: Catalyzes the formation of the isocyclic ring in chlorophyll biosynthesis. Mediates the cyclase reaction, which results in the formation of divinylprotochlorophyllide (Pchlide) characteristic of all chlorophylls from magnesium-protoporphyrin IX 13-monomethyl ester (MgPMME).
  Evidence for the pathway: by sequence model
Member: Light-independent protochlorophyllide reductase subunit B, gene chlB (P9303_07941), UniProt A2C7T5, EC 1.3.7.7
  chlorophyllide a + oxidized 2[4Fe-4S]-[ferredoxin] + 2 ADP + 2 phosphate = protochlorophyllide a + reduced 2[4Fe-4S]-[ferredoxin] + 2 ATP + 2 H2O [RHEA:28202]
  Cofactors: [4Fe-4S] cluster
  Evidence for the pathway: by sequence model
Member: Light-independent protochlorophyllide reductase iron-sulfur ATP-binding protein, gene chlL (P9303_07931), UniProt A2C7T4, EC 1.3.7.7
  chlorophyllide a + oxidized 2[4Fe-4S]-[ferredoxin] + 2 ADP + 2 phosphate = protochlorophyllide a + reduced 2[4Fe-4S]-[ferredoxin] + 2 ATP + 2 H2O [RHEA:28202]
  Cofactors: [4Fe-4S] cluster
  Function: Component of the dark-operative protochlorophyllide reductase (DPOR) that uses Mg-ATP and reduced ferredoxin to reduce ring D of protochlorophyllide (Pchlide) to form chlorophyllide a (Chlide). This reaction is light-independent. The L component serves as a unique electron donor to the NB-component of the complex, and binds Mg-ATP.
  Evidence for the pathway: by sequence model
Member: Light-independent protochlorophyllide reductase subunit N, gene chlN (P9303_07951), UniProt A2C7T6, EC 1.3.7.7
  chlorophyllide a + oxidized 2[4Fe-4S]-[ferredoxin] + 2 ADP + 2 phosphate = protochlorophyllide a + reduced 2[4Fe-4S]-[ferredoxin] + 2 ATP + 2 H2O [RHEA:28202]
  Cofactors: [4Fe-4S] cluster
  Evidence for the pathway: by sequence model
